C1z-C5a:O7x-*:C1x+C8y+O7x-C1b+C8y+O5a; C7x-C6a:O7x+*-*+O6a:C1x+O6a-C1b+O6a; O7x-O5a:C7x-*:C1z-C5a; O7x-O6a:C1z-*:C7x-C6a
KEGG reaction class RC01915 (atom-type changes at the reaction centre, the different atoms and the matched atoms)

Substrate-product pairs
- 2-Succinylbenzoate / Spirodilactone

Reactions
- 2-Succinylbenzoate <=> Spirodilactone + H2O (R05454)

Pathways
- Ubiquinone and other terpenoid-quinone biosynthesis (rn00130)
